synephrine dehydratase
EC 4.2.1.88
Class: Lyases > Carbon-oxygen lyases > Hydro-lyases
Systematic name: (R)-synephrine hydro-lyase (methylamine-forming)
Also called: syringinase

[Reaction]
- (R)-synephrine = (4-hydroxyphenyl)acetaldehyde + methylamine

[Reactions in KEGG]
- (-)-Sympatol <=> 4-Hydroxyphenylacetaldehyde + Methylamine (R03359)

[Substrates]
- (R)-synephrine

[Products]
- 4-hydroxyphenylacetaldehyde; methylamine

[Comment]
- Removal of H2O from (R)-synephrine produces a 2,3-enamine, which hydrolyses to the products shown in the reaction above. The enzyme from Arthrobacter synephrinum is highly specific [1].

[History]
- EC 4.2.1.88 created 1989, modified 2012

[References]
- Veeraswamy M et al. Conversion of (+/-)-synephrine into p-hydroxyphenylacetaldehyde by Arthrobacter synephrinum. A novel enzymic reaction. Biochem J 159:807-9 (1976) PMID:1008837
- Manne V et al. Purification and properties of synephrinase from Arthrobacter synephrinum. Arch Biochem Biophys 248:324-34 (1986) PMID:3729420
